Hirschsprung disease
Organism: Homo sapiens
Source: UniProt keyword, keyword

Members (10):
ECE1, EDN3, EDNRB, GDNF, KIFBP, L1CAM, NRTN, RET, SOX10, ZEB2